# FES (FES proto-oncogene, tyrosine kinase)

Organism: Homo sapiens
Source: PhosphoSitePlus regulatory sites

Modified sites with a known effect (1):
- Y713 phosphorylation: REEADGVyAASGGLR | domain PK_Tyr_Ser-Thr | function: molecular association, regulation; enzymatic activity, induced | process: cell differentiation, altered; cell growth, altered | protein binding: Fes (induced); Src (effect not reported) | note: Y713F mutant was associated with a reduction in levels of Bcr.; mutation of this site reduces autophosphorylation of Y811 | PMID 18046454; 18775312; 7687763; 8334128; 8663427

Protein type: EC 2.7.10.2; KINASE; Kinase, protein; Oncoprotein; Protein kinase, TK; Protein kinase, tyrosine (non-receptor); Tumor suppressor
UniProt: P07332
